Left side:
- a 5'-end (N(7)-methyl 5'-triphosphoguanosine)-guanosine-phospho-ribonucleoside in mRNA: GENERIC:15694; reactive part a 5'-end (N(7)-methyl 5'-triphospho-guanosine)-guanosine-ribonucleotide residue (CHEBI:144022)
- H2O [water]: CHEBI:15377; formula H2O, charge 0; SMILES O
Right side:
- (N(7)-methyl 5'-triphospho-guanosine)-guanosine [(N7-methyl 5'-triphospho-guanosine)-guanosine(2−)]: CHEBI:144024; formula C21H27N10O18P3, charge -2; SMILES C[n+]1cn([C@@H]2O[C@H](COP(=O)([O-])OP(=O)([O-])OP(=O)([O-])OC[C@H]3O[C@@H](n4cnc5c(=O)[nH]c(N)nc54)[C@H](O)[C@@H]3O)[C@@H](O)[C@H]2O)c2nc(N)[nH]c(=O)c21
- a 5'-end phospho-ribonucleoside in mRNA: GENERIC:15692; reactive part 5'-end ribonucleotide residue (CHEBI:138282)
- H(+) [hydron]: CHEBI:15378; formula H, charge 1; SMILES [H+]
Reaction SMILES (left to right): *O[C@H]1[C@@H](O)[C@H](*)O[C@@H]1COP(=O)([O-])O[C@H]1[C@@H](O)[C@H](N2/C=N\C3=C2N=C(N)NC3=O)O[C@@H]1COP(=O)([O-])OP(=O)([O-])OP(=O)([O-])OC[C@H]1O[C@@H](N2C=[N+](C)C3=C2N=C(N)NC3=O)[C@H](O)[C@@H]1O.[H]O[H]>>C[N+]1=CN([C@@H]2O[C@H](COP(=O)([O-])OP(=O)([O-])OP(=O)([O-])OC[C@H]3O[C@@H](N4/C=N\C5=C4N=C(N)NC5=O)[C@H](O)[C@@H]3O)[C@@H](O)[C@H]2O)C2=C1C(=O)NC(N)=N2.*O[C@H]1[C@@H](O)[C@H](*)O[C@@H]1COP(=O)([O-])[O-].[H+]
Status: approved, chemically balanced.

Literature: PMID:20802481, PMID:23523372

These participants make up RHEA:60888: a 5'-end (N(7)-methyl 5'-triphosphoguanosine)-guanosine-phospho-ribonucleoside in mRNA + H2O = (N(7)-methyl 5'-triphospho-guanosine)-guanosine + a 5'-end phospho-ribonucleoside in mRNA + H(+)
Specific form of: a 5'-end (N(7)-methyl 5'-triphosphoguanosine)-ribonucleoside-ribonucleotide in mRNA + H2O = a (N(7)-methyl 5'-triphosphoguanosine)-nucleoside + a 5'-end phospho-ribonucleoside in mRNA + H(+) (RHEA:66928)
